G2-M Phase of the Cell Cycle (SPIKE map) (part 2 of 2)

Organism: Homo sapiens

The entry of a cell into mitosis is regulated by an elaborate network of kinases and phosphatases, that controls both the timing of the division, and the complete reorganization of the cellular architecture. Cyclin/Cdk1(CDC2) is thought to be the major kinase that initiates the onset of mitosis. The checkpoint kinases CHEK1 and CHEK2, when activated by ATM, mediated the CycB-CDC2 complex activity by inhibiting its direct activator CDC25C. The transcription factor FoxM1, peaking in the late G2 phase, directly enhance cyclin B transcription. Transcription factors and protein modifiers regulates the amount of the components of the large multiprotein complexes involved in the mitosis progression (cohesin, centromer-kynetochore and the mitotic spindle), their recruitment and the activity of these complexes.

68. Regulation_of_RHOA_on_ROCK1_using_Other: NonActive_ROCK1 => Active_ROCK1
   catalyst: Active_RHOA
69. Regulation_of_ROCK1_on_Myo-II_using_Other: NonActive_Nonmuscle myosin II => Active_Nonmuscle myosin II
   catalyst: Active_ROCK1
70. Regulation_of_CycB-Cdc2_on_CDC25C_using_Phosphorylation (phosphorylation): NonActive_CDC25C => Active_CDC25C
   catalyst: Active_CyclinB-Cdc2 (CDK1)- M-phase-promoting factor (MPF)
71. Regulation_of_CycB-Cdc2_on_CDC25B_using_Phosphorylation (phosphorylation): NonActive_CDC25B => Active_CDC25B
   catalyst: Active_CyclinB-Cdc2 (CDK1)- M-phase-promoting factor (MPF)
72. Regulation_of_PLK1_on_FOXM1_using_Phosphorylation (phosphorylation): NonActive_FOXM1 => Active_FOXM1
   catalyst: Active_PLK1
73. Regulation_of_PP1_on_AURKA_using_Dephosphorylation (dephosphorylation): NonActive_AURKA => Active_AURKA
   inhibitor: Active_PP1 (Protein Phosphatase 1)
74. Regulation_of_CKS2_on_centromere-kinetochore_using_Physical Interaction (conformational transition): NonActive_centromere-kinetochore => Active_centromere-kinetochore
   catalyst: Active_CKS2
75. Regulation_of_NUSAP1_on_Mitotic Spindle_using_Other: NonActive_Mitotic Spindle => Active_Mitotic Spindle
   catalyst: Active_NUSAP1
76. Regulation_of_Mitotic Spindle_on_centromere-kinetochore_using_Other: NonActive_centromere-kinetochore => Active_centromere-kinetochore
   catalyst: Active_Mitotic Spindle
77. Regulation_of_AURKA_on_CENPA_using_Phosphorylation (phosphorylation): NonActive_CENPA => Active_CENPA
   catalyst: Active_AURKA
78. Regulation_of_AURKB_on_CENPA_using_Phosphorylation (phosphorylation): NonActive_CENPA => Active_CENPA
   catalyst: Active_AURKB
79. Regulation_of_CCNF_on_CycB-Cdc2_using_Physical Interaction (conformational transition): NonActive_CyclinB-Cdc2 (CDK1)- M-phase-promoting factor (MPF) => Active_CyclinB-Cdc2 (CDK1)- M-phase-promoting factor (MPF)
   catalyst: Active_CCNF
80. Regulation_of_WEE1_on_CycB-Cdc2_using_Phosphorylation (phosphorylation): NonActive_CyclinB-Cdc2 (CDK1)- M-phase-promoting factor (MPF) => Active_CyclinB-Cdc2 (CDK1)- M-phase-promoting factor (MPF)
   inhibitor: Active_WEE1
81. Regulation_of_APC-Cdh1_on_CLSPN_using_Ubiquitination (ubiquitination): NonActive_CLSPN => Active_CLSPN
   inhibitor: Active_Anaphase promoting complex / Cdh1 activator
82. Regulation_of_CDC25C_on_CycB-Cdc2_using_Dephosphorylation (dephosphorylation): NonActive_CyclinB-Cdc2 (CDK1)- M-phase-promoting factor (MPF) => Active_CyclinB-Cdc2 (CDK1)- M-phase-promoting factor (MPF)
   catalyst: Active_CDC25C
83. Regulation_of_CHEK1_on_CDC25C_using_Phosphorylation (phosphorylation): NonActive_CDC25C => Active_CDC25C
   inhibitor: Active_CHEK1
84. Regulation_of_CHEK2_on_CDC25C_using_Phosphorylation (phosphorylation): NonActive_CDC25C => Active_CDC25C
   inhibitor: Active_CHEK2
85. Regulation_of_PP2A_on_ATM_using_Dephosphorylation (dephosphorylation): NonActive_ATM => Active_ATM
   inhibitor: Active_Protein phosphatase 2A
86. Regulation_of_CDC25A_on_CycB-Cdc2_using_Dephosphorylation (dephosphorylation): NonActive_CyclinB-Cdc2 (CDK1)- M-phase-promoting factor (MPF) => Active_CyclinB-Cdc2 (CDK1)- M-phase-promoting factor (MPF)
   catalyst: Active_CDC25A
87. Regulation_of_ATR_on_CHEK1_using_Phosphorylation (phosphorylation): NonActive_CHEK1 => Active_CHEK1
   catalyst: Active_ATR
88. Regulation_of_CycB-Cdc2_on_C13orf34_using_Phosphorylation (phosphorylation): NonActive_C13orf34 => Active_C13orf34
   catalyst: Active_CyclinB-Cdc2 (CDK1)- M-phase-promoting factor (MPF)
89. Regulation_of_AURKA_on_CDC25B_using_Phosphorylation (phosphorylation): NonActive_CDC25B => Active_CDC25B
   catalyst: Active_AURKA
90. Regulation_of_CDC25B_on_CycB-Cdc2_using_Dephosphorylation (dephosphorylation): NonActive_CyclinB-Cdc2 (CDK1)- M-phase-promoting factor (MPF) => Active_CyclinB-Cdc2 (CDK1)- M-phase-promoting factor (MPF)
   catalyst: Active_CDC25B
91. Regulation_of_CycA-Cdk2_on_FOXM1_using_Phosphorylation (phosphorylation): NonActive_FOXM1 => Active_FOXM1
   catalyst: Active_CycA-Cdk2
92. Regulation_of_CLSPN_on_CHEK1_using_Other: NonActive_CHEK1 => Active_CHEK1
   catalyst: Active_CLSPN
93. Regulation_of_PLK1_on_CLSPN_using_Phosphorylation (phosphorylation): NonActive_CLSPN => Active_CLSPN
   inhibitor: Active_PLK1
94. Regulation_of_ATR_on_CLSPN_using_Phosphorylation (phosphorylation): NonActive_CLSPN => Active_CLSPN
   inhibitor: Active_ATR
95. Regulation_of_AURKA_on_PLK1_using_Phosphorylation (phosphorylation): NonActive_PLK1 => Active_PLK1
   catalyst: Active_AURKA
96. Regulation_of_RHOA_on_PKN2_using_Physical Interaction (conformational transition): NonActive_PKN2 => Active_PKN2
   catalyst: Active_RHOA
97. Regulation_of_TTK_on_CDCA8_using_Phosphorylation (phosphorylation): NonActive_CDCA8 => Active_CDCA8
   catalyst: Active_TTK
98. Regulation_of_ATM_on_CHEK2_using_Phosphorylation (phosphorylation): NonActive_CHEK2 => Active_CHEK2
   catalyst: Active_ATM
99. Regulation_of_ERBB2_on_CDK1_using_Phosphorylation (phosphorylation): NonActive_CDK1 => Active_CDK1
   inhibitor: Active_ERBB2
100. Regulation_of_CycB-Cdc2_on_LMNA_using_Phosphorylation (phosphorylation): NonActive_LMNA => Active_LMNA
   inhibitor: Active_CyclinB-Cdc2 (CDK1)- M-phase-promoting factor (MPF)
101. Regulation_of_CycB-Cdc2_on_LMNB1_using_Phosphorylation (phosphorylation): NonActive_LMNB1 => Active_LMNB1
   inhibitor: Active_CyclinB-Cdc2 (CDK1)- M-phase-promoting factor (MPF)
102. Regulation_of_CycB-Cdc2_on_LMNB2_using_Phosphorylation (phosphorylation): NonActive_LMNB2 => Active_LMNB2
   inhibitor: Active_CyclinB-Cdc2 (CDK1)- M-phase-promoting factor (MPF)
103. Regulation_of_YWHAE_on_CDC25C_using_Physical Interaction (conformational transition): NonActive_CDC25C => Active_CDC25C
   inhibitor: Active_YWHAE
104. Regulation_of_YWHAG_on_CDC25C_using_Physical Interaction (conformational transition): NonActive_CDC25C => Active_CDC25C
   inhibitor: Active_YWHAG
105. Regulation_of_YWHAQ_on_CDC25C_using_Physical Interaction (conformational transition): NonActive_CDC25C => Active_CDC25C
   inhibitor: Active_YWHAQ
106. Regulation_of_YWHAB_on_CDC25C_using_Physical Interaction (conformational transition): NonActive_CDC25C => Active_CDC25C
   inhibitor: Active_YWHAB
107. Regulation_of_YWHAZ_on_CDC25C_using_Physical Interaction (conformational transition): NonActive_CDC25C => Active_CDC25C
   inhibitor: Active_YWHAZ
108. Regulation_of_SFN_on_CDC25C_using_Physical Interaction (conformational transition): NonActive_CDC25C => Active_CDC25C
   inhibitor: Active_SFN
109. Regulation_of_YWHAH_on_CDC25C_using_Physical Interaction (conformational transition): NonActive_CDC25C => Active_CDC25C
   inhibitor: Active_YWHAH
110. Regulation_of_YWHAE_on_CDC25B_using_Physical Interaction (conformational transition): NonActive_CDC25B => Active_CDC25B
   inhibitor: Active_YWHAE
111. Regulation_of_YWHAG_on_CDC25B_using_Physical Interaction (conformational transition): NonActive_CDC25B => Active_CDC25B
   inhibitor: Active_YWHAG
112. Regulation_of_YWHAQ_on_CDC25B_using_Physical Interaction (conformational transition): NonActive_CDC25B => Active_CDC25B
   inhibitor: Active_YWHAQ
113. Regulation_of_YWHAB_on_CDC25B_using_Physical Interaction (conformational transition): NonActive_CDC25B => Active_CDC25B
   inhibitor: Active_YWHAB
114. Regulation_of_YWHAZ_on_CDC25B_using_Physical Interaction (conformational transition): NonActive_CDC25B => Active_CDC25B
   inhibitor: Active_YWHAZ
115. Regulation_of_SFN_on_CDC25B_using_Physical Interaction (conformational transition): NonActive_CDC25B => Active_CDC25B
   inhibitor: Active_SFN
116. Regulation_of_YWHAH_on_CDC25B_using_Physical Interaction (conformational transition): NonActive_CDC25B => Active_CDC25B
   inhibitor: Active_YWHAH
117. Regulation_of_CFL1_on_ACTA1_using_Physical Interaction (conformational transition): NonActive_ACTA1 => Active_ACTA1
   inhibitor: Active_CFL1
118. Regulation_of_CFL1_on_ACTA2_using_Physical Interaction (conformational transition): NonActive_ACTA2 => Active_ACTA2
   inhibitor: Active_CFL1
119. Regulation_of_CFL1_on_ACTBL2_using_Physical Interaction (conformational transition): NonActive_ACTBL2 => Active_ACTBL2
   inhibitor: Active_CFL1
120. Regulation_of_CFL1_on_ACTC1_using_Physical Interaction (conformational transition): NonActive_ACTC1 => Active_ACTC1
   inhibitor: Active_CFL1
121. Regulation_of_CFL1_on_ACTG1_using_Physical Interaction (conformational transition): NonActive_ACTG1 => Active_ACTG1
   inhibitor: Active_CFL1
122. Regulation_of_CFL1_on_ACTG2_using_Physical Interaction (conformational transition): NonActive_ACTG2 => Active_ACTG2
   inhibitor: Active_CFL1
123. Regulation_of_CFL2_on_ACTA1_using_Physical Interaction (conformational transition): NonActive_ACTA1 => Active_ACTA1
   inhibitor: Active_CFL2
124. Regulation_of_CFL2_on_ACTA2_using_Physical Interaction (conformational transition): NonActive_ACTA2 => Active_ACTA2
   inhibitor: Active_CFL2
125. Regulation_of_CFL2_on_ACTBL2_using_Physical Interaction (conformational transition): NonActive_ACTBL2 => Active_ACTBL2
   inhibitor: Active_CFL2
126. Regulation_of_CFL2_on_ACTC1_using_Physical Interaction (conformational transition): NonActive_ACTC1 => Active_ACTC1
   inhibitor: Active_CFL2
127. Regulation_of_CFL2_on_ACTG1_using_Physical Interaction (conformational transition): NonActive_ACTG1 => Active_ACTG1
   inhibitor: Active_CFL2
128. Regulation_of_CFL2_on_ACTG2_using_Physical Interaction (conformational transition): NonActive_ACTG2 => Active_ACTG2
   inhibitor: Active_CFL2
129. Regulation_of_PRKCB_on_LMNA_using_Phosphorylation (phosphorylation): NonActive_LMNA => Active_LMNA
   inhibitor: Active_PRKCB
130. Regulation_of_PRKCB_on_LMNB1_using_Phosphorylation (phosphorylation): NonActive_LMNB1 => Active_LMNB1
   inhibitor: Active_PRKCB
131. Regulation_of_PRKCB_on_LMNB2_using_Phosphorylation (phosphorylation): NonActive_LMNB2 => Active_LMNB2
   inhibitor: Active_PRKCB
132. Regulation_of_PRKCE_on_LMNA_using_Phosphorylation (phosphorylation): NonActive_LMNA => Active_LMNA
   inhibitor: Active_PRKCE
133. Regulation_of_PRKCE_on_LMNB1_using_Phosphorylation (phosphorylation): NonActive_LMNB1 => Active_LMNB1
   inhibitor: Active_PRKCE
134. Regulation_of_PRKCE_on_LMNB2_using_Phosphorylation (phosphorylation): NonActive_LMNB2 => Active_LMNB2
   inhibitor: Active_PRKCE
135. Regulation_of_PRKCD_on_LMNA_using_Phosphorylation (phosphorylation): NonActive_LMNA => Active_LMNA
   inhibitor: Active_PRKCD
136. Regulation_of_PRKCD_on_LMNB1_using_Phosphorylation (phosphorylation): NonActive_LMNB1 => Active_LMNB1
   inhibitor: Active_PRKCD
137. Regulation_of_PRKCD_on_LMNB2_using_Phosphorylation (phosphorylation): NonActive_LMNB2 => Active_LMNB2
   inhibitor: Active_PRKCD
138. Regulation_of_PRKCA_on_LMNA_using_Phosphorylation (phosphorylation): NonActive_LMNA => Active_LMNA
   inhibitor: Active_PRKCA
139. Regulation_of_PRKCA_on_LMNB1_using_Phosphorylation (phosphorylation): NonActive_LMNB1 => Active_LMNB1
   inhibitor: Active_PRKCA
140. Regulation_of_PRKCA_on_LMNB2_using_Phosphorylation (phosphorylation): NonActive_LMNB2 => Active_LMNB2
   inhibitor: Active_PRKCA
141. Regulation_of_PRKCZ_on_LMNA_using_Phosphorylation (phosphorylation): NonActive_LMNA => Active_LMNA
   inhibitor: Active_PRKCZ
142. Regulation_of_PRKCZ_on_LMNB1_using_Phosphorylation (phosphorylation): NonActive_LMNB1 => Active_LMNB1
   inhibitor: Active_PRKCZ
143. Regulation_of_PRKCZ_on_LMNB2_using_Phosphorylation (phosphorylation): NonActive_LMNB2 => Active_LMNB2
   inhibitor: Active_PRKCZ
144. Regulation_of_PRKCQ_on_LMNA_using_Phosphorylation (phosphorylation): NonActive_LMNA => Active_LMNA
   inhibitor: Active_PRKCQ
145. Regulation_of_PRKCQ_on_LMNB1_using_Phosphorylation (phosphorylation): NonActive_LMNB1 => Active_LMNB1
   inhibitor: Active_PRKCQ
146. Regulation_of_PRKCQ_on_LMNB2_using_Phosphorylation (phosphorylation): NonActive_LMNB2 => Active_LMNB2
   inhibitor: Active_PRKCQ
147. Regulation_of_PRKCH_on_LMNA_using_Phosphorylation (phosphorylation): NonActive_LMNA => Active_LMNA
   inhibitor: Active_PRKCH
148. Regulation_of_PRKCH_on_LMNB1_using_Phosphorylation (phosphorylation): NonActive_LMNB1 => Active_LMNB1
   inhibitor: Active_PRKCH
149. Regulation_of_PRKCH_on_LMNB2_using_Phosphorylation (phosphorylation): NonActive_LMNB2 => Active_LMNB2
   inhibitor: Active_PRKCH
150. Regulation_of_PRKCI_on_LMNA_using_Phosphorylation (phosphorylation): NonActive_LMNA => Active_LMNA
   inhibitor: Active_PRKCI
151. Regulation_of_PRKCI_on_LMNB1_using_Phosphorylation (phosphorylation): NonActive_LMNB1 => Active_LMNB1
   inhibitor: Active_PRKCI
152. Regulation_of_PRKCI_on_LMNB2_using_Phosphorylation (phosphorylation): NonActive_LMNB2 => Active_LMNB2
   inhibitor: Active_PRKCI
153. Regulation_of_PRKCG_on_LMNA_using_Phosphorylation (phosphorylation): NonActive_LMNA => Active_LMNA
   inhibitor: Active_PRKCG
154. Regulation_of_PRKCG_on_LMNB1_using_Phosphorylation (phosphorylation): NonActive_LMNB1 => Active_LMNB1
   inhibitor: Active_PRKCG
155. Regulation_of_PRKCG_on_LMNB2_using_Phosphorylation (phosphorylation): NonActive_LMNB2 => Active_LMNB2
   inhibitor: Active_PRKCG
156. Regulation_of_PKN1_on_LMNA_using_Phosphorylation (phosphorylation): NonActive_LMNA => Active_LMNA
   inhibitor: Active_PKN1
157. Regulation_of_PKN1_on_LMNB1_using_Phosphorylation (phosphorylation): NonActive_LMNB1 => Active_LMNB1
   inhibitor: Active_PKN1
158. Regulation_of_PKN1_on_LMNB2_using_Phosphorylation (phosphorylation): NonActive_LMNB2 => Active_LMNB2
   inhibitor: Active_PKN1
159. Regulation_of_PRKD1_on_LMNA_using_Phosphorylation (phosphorylation): NonActive_LMNA => Active_LMNA
   inhibitor: Active_PRKD1
160. Regulation_of_PRKD1_on_LMNB1_using_Phosphorylation (phosphorylation): NonActive_LMNB1 => Active_LMNB1
   inhibitor: Active_PRKD1
161. Regulation_of_PRKD1_on_LMNB2_using_Phosphorylation (phosphorylation): NonActive_LMNB2 => Active_LMNB2
   inhibitor: Active_PRKD1
162. Regulation_of_PRKD3_on_LMNA_using_Phosphorylation (phosphorylation): NonActive_LMNA => Active_LMNA
   inhibitor: Active_PRKD3
163. Regulation_of_PRKD3_on_LMNB1_using_Phosphorylation (phosphorylation): NonActive_LMNB1 => Active_LMNB1
   inhibitor: Active_PRKD3
164. Regulation_of_PRKD3_on_LMNB2_using_Phosphorylation (phosphorylation): NonActive_LMNB2 => Active_LMNB2
   inhibitor: Active_PRKD3
165. Regulation_of_PKN2_on_LMNA_using_Phosphorylation (phosphorylation): NonActive_LMNA => Active_LMNA
   inhibitor: Active_PKN2
166. Regulation_of_PKN2_on_LMNB1_using_Phosphorylation (phosphorylation): NonActive_LMNB1 => Active_LMNB1
   inhibitor: Active_PKN2
167. Regulation_of_PKN2_on_LMNB2_using_Phosphorylation (phosphorylation): NonActive_LMNB2 => Active_LMNB2
   inhibitor: Active_PKN2
168. Regulation_of_PLK1_on_ECT2_using_mRNA stability (translation): mRNA_ECT2 => NonActive_ECT2
   catalyst: Active_PLK1
169. Regulation_of_FOXM1_on_PLK1_using_Transcription Regulation (transcription): mRNA_PLK1 => NonActive_PLK1
   catalyst: Active_FOXM1
170. Regulation_of_FOXM1_on_AURKB_using_Transcription Regulation (transcription): mRNA_AURKB => NonActive_AURKB
   catalyst: Active_FOXM1
171. Regulation_of_FOXM1_on_CCNB1_using_Transcription Regulation (transcription): mRNA_CCNB1 => NonActive_CCNB1
   catalyst: Active_FOXM1
172. Regulation_of_FOXM1_on_CDC25A_using_Transcription Regulation (transcription): mRNA_CDC25A => NonActive_CDC25A
   catalyst: Active_FOXM1
173. Regulation_of_FOXM1_on_CDC25B_using_Transcription Regulation (transcription): mRNA_CDC25B => NonActive_CDC25B
   catalyst: Active_FOXM1
174. Regulation_of_MYBL2_on_CCNB1_using_Transcription Regulation (transcription): mRNA_CCNB1 => NonActive_CCNB1
   catalyst: Active_MYBL2
175. Regulation_of_MYBL2_on_CDK1_using_Transcription Regulation (transcription): mRNA_CDK1 => NonActive_CDK1
   catalyst: Active_MYBL2
176. Regulation_of_NF-Y_on_CCNB1_using_Transcription Regulation (transcription): mRNA_CCNB1 => NonActive_CCNB1
   catalyst: Active_NF-Y (trimer) transcription factor